Immune tolerance
Mitochondrial transfer as a driver of immune microenvironment remodeling. Xiaoya Zhang, et al. Front Immunol. 2026 Apr 01;17(NA). PMC13079018, F6

Regulation of immune tolerance. Mitochondrial transfer from MSCs to CD4+ T cells can induce the differentiation of FOXP3+ Tregs, accompanied by the upregulation of CTLA-4 and TGF-β1. In addition, MSC-derived EVs can deliver mitochondria to metabolically reprogrammed CD4+ T cells, where the suppression of glycolysis promotes OXPHOS. Cd disrupts the interaction between mitochondria and motor proteins such as dynein, thereby inhibiting mitochondrial transport. Cells can also package mitochondrial components—including mtDNA, mitochondrial membrane proteins, and metabolic enzymes—into EVs via the MDV pathway. Under stress or pathological conditions, damaged or oxidized mitochondrial contents released through mitoEVs can be recognized by immune cells, activating inflammatory signaling pathways such as TLR4, cGAS–STING, and NLRP3

Automatic matches of the figure's words to Homo sapiens gene names (unchecked): CD4, TLR4, NLRP3, MSC
